3-Hydroxyanthranilic Acid
Homo sapiens, Comparative Toxicogenomics Database, MeSH D015095

Effects on cell and tissue processes:
- 3-Hydroxyanthranilic Acid results in increased apoptotic process, in U937 Cells (PMID 10721100, 11392499)
- 6-hydroxy-2,5,7,8-tetramethylchroman-2-carboxylic acid inhibits the reaction [3-Hydroxyanthranilic Acid results in increased apoptotic process], in U937 Cells (PMID 11392499)
- Allopurinol inhibits the reaction [3-Hydroxyanthranilic Acid results in increased apoptotic process], in U937 Cells (PMID 11392499)
- alpha-Tocopherol inhibits the reaction [3-Hydroxyanthranilic Acid results in increased apoptotic process], in U937 Cells (PMID 11392499)
- Cycloheximide inhibits the reaction [3-Hydroxyanthranilic Acid results in increased apoptotic process], in Monocytes, Cell Line (PMID 11392499)
- Iron promotes the reaction [3-Hydroxyanthranilic Acid results in increased apoptotic process], in U937 Cells (PMID 11392499)
- Manganese promotes the reaction [3-Hydroxyanthranilic Acid results in increased apoptotic process], in U937 Cells (PMID 10721100, 11392499)
- [Ribavirin affects carboxylic acid metabolic process] which results in decreased abundance of 3-Hydroxyanthranilic Acid, in Lung, Cell Line, Tumor (PMID 36529159)
